3-chlorobenzoate degradation II (via protocatechuate) (MetaCyc pathway)

7 reactions in ModelSEED biochemistry, ordered through shared intermediates.

1. O2 + 3-chlorobenzoate + Donor-H2 <=> Acceptor + 1-carboxy-3-chloro-4,5-dihydroxycyclohexa-2,6-diene
  RXN-10421.c, rxn20895; EC 1.14.12.-
2. O2 + 3-chlorobenzoate + Donor-H2 <=> Acceptor + 1-carboxy-3-chloro-3,4-dihydroxycyclohexa-1,5-diene
  RXN-10422.c, rxn20896; EC 1.14.12.-
3. 1-carboxy-3-chloro-3,4-dihydroxycyclohexa-1,5-diene <=> H+ + Cl- + Protocatechuate
  unnamed reaction, rxn45928
4. NADH + Cl- + Protocatechuate => NAD + 1-carboxy-3-chloro-3,4-dihydroxycyclohexa-1,5-diene
  RXN-10424.c, rxn20898
5. NADH + H+ + 5-chloro-3,4-dihydroxybenzoate => NAD + 1-carboxy-3-chloro-4,5-dihydroxycyclohexa-2,6-diene
  RXN-10423.c, rxn20897
6. O2 + 5-chloro-3,4-dihydroxybenzoate => H+ + 6-chloro-2-hydroxy-4-carboxymuconate-6-semialdehyde
  RXN-10425.c, rxn20899; EC 1.13.11.8
7. 6-chloro-2-hydroxy-4-carboxymuconate-6-semialdehyde <=> H+ + Cl- + 2-Pyrone-4,6-dicarboxylate
  RXN-10426.c, rxn20900

Classes: 3-Chlorobenzoate Degradation; Chlorobenzoate Degradation; Chloroaromatic Compound Degradation; Chlorinated Compound Degradation; Aromatic Compound Degradation; Degradation/Utilization/Assimilation